MNXR176467: endolytic chitodextrinase

Reaction: N,N',N''-triacetylchitotriose = Chitodextrins + H2O
Not balanced or not checked.
Compounds:
- N,N',N''-triacetylchitotriose (MNXM729565; chebi:143141), C24H41N3O16, charge 0, SMILES CC(=O)N[C@H]1[C@H](O[C@H]2[C@H](O)[C@@H](NC(C)=O)C(O)O[C@@H]2CO)O[C@H](CO)[C@@H](O[C@@H]2O[C@H](CO)[C@@H](O)[C@H](O)[C@H]2NC(C)=O)[C@@H]1O
- Chitodextrins (MNXM736543; seedM:cpd26711), C32H52N4O21*2, charge 0, SMILES [*]O[C@@H]1O[C@H](CO)[C@@H](O[C@@H]2O[C@H](CO)[C@@H](O[C@@H]3O[C@H](CO)[C@@H](O[C@@H]4O[C@H](CO)[C@@H](O[*])[C@H](O)[C@H]4NC(C)=O)[C@H](O)[C@H]3NC(C)=O)[C@H](O)[C@H]2NC(C)=O)[C@H](O)[C@H]1NC(C)=O
- H2O (WATER; mnx:WATER), H2O, charge 0, SMILES [H]O[H]
EC numbers: 3.2.1.14 (chitinase)

The same reaction in each source database:
- ModelSEED rxn23053 (endolytic chitodextrinase; RXN-12624.c; chitotriose synthase): H2O + Chitodextrins = chitotriose
- ModelSEED rxn23054 (endolytic chitodextrinase; RXN-12624.p; chitotriose synthase): H2O + Chitodextrins = chitotriose
